POFUT2 (Homo sapiens): relations recorded in HumanCyc
The pairs below are inferred automatically from reactions and complexes. Any citations are for those, not for the pair itself.

POFUT2 catalyses a step that follows the step catalysed by FPGT; OGA [PMID 11788610].
POFUT2 controls consumption of GDP-beta-L-fucose(2-); Protein serine.